Organism: Rattus norvegicus
Source: CORUM 5.0

Subunits:
Septin11
Septin2
Septin3
Septin5
Septin6
Septin7

Complex: Septin complex, hippocampal neuron